Organism: Magnetospirillum magnetotacticum MS-1
Source: RegPrecise 3
Regulator type: RNA regulatory element
Size: 1 genes in 1 operons
Method: comparative genomics reconstruction; positions are relative to the first gene's start codon

Regulated operons:
- moaA. Element: AGCTTCAAATAAACA... at -85 (score 24.1). Genes: moaA (Magn03008465): Molybdenum cofactor biosynthesis protein MoaA.

Regulon: MOCO_RNA_motif regulon
Biological process: Molybdopterin biosynthesis
Effector: Molybdenum
Regulator family: RF01055
Regulog: MOCO_RNA_motif - Rhodospirillales
